Relations of Homo sapiens DPM1 in Comparative Toxicogenomics Database, through Pathway Commons
This database curates links between chemicals and genes. Its gene-to-gene pairs are inferred by rule, often only because both genes are linked to the same chemical, so the cited papers may not show a direct effect.

DPM1 has its state changed by CXCL8 [PMID 25435355, 28238931]; HSPA1A [PMID 25435355, 31730894].
DPM1 is affected by Bisphenol B [PMID 34186270]; FR900359 [PMID 37730182]; Lactic Acid [PMID 30851411]; benzo[a]pyrene [PMID 25435355, 30157460]; bisphenol A [PMID 29275510, 32156529, 33221593]; bisphenol F [PMID 34186270]; caffeine [PMID 35688186]; cisplatin [PMID 21858171]; copper(II) sulfate [PMID 19549813]; dicrotophos [PMID 28302478]; doxorubicin [PMID 29803840]; hydrogen peroxide [PMID 20044591]; ivermectin [PMID 32959892]; piroxicam [PMID 21858171]; sunitinib [PMID 31533062]; temozolomide [PMID 31758290]; trichostatin A [PMID 28542535]; valproic acid [PMID 21427059, 23179753, 25979313, 28001369, 29154799].